RAD61 (SGD:S000002421)
Organism: Saccharomyces cerevisiae S288C
Type: Gene Ontology causal activity model

Annotated activities:
- RAD61 acts in meiotic DNA double-strand break formation [PMID 31617566]
- RAD61 acts in chromatin looping [PMID 32032532]
- RAD61 acts occurs in nucleus [PMID 39110836]
- RAD61 acts in negative regulation of maintenance of mitotic sister chromatid cohesion [PMID 22901742]
- RAD61 acts in negative regulation of chromosome condensation [PMID 23219725]
- RAD61 has no recorded molecular function [GO_REF:0000015]
- RAD61 acts in mitotic sister chromatid cohesion [PMID 18653893]